# The Calix(4)pyrrole Derivative (C4P) Family (TC 2.B.19)

Transporter Classification Database family. Class 2: Electrochemical Potential-driven Transporters; subclass 2.B: Nonribosomally synthesized porters.

Gale 2011 discussed three classes of synthetic compounds that were modified to bind and transport anions across lipid bilayer membranes, and these studies were updated in 2017 (Gale et al. 2017). All of these compounds were originally designed as anion receptors that form stable complexes with anions but were then further developed as transporters. By studying structurally simple systems and varying their properties to change the degree of preorganization, the affinity for anions, or their lipophilicities, they have rationalized why particular anion transport mechanisms (cotransport or antiport) occur in particular cases. For example, the chloride transport properties of receptors based on the closely related structures of isophthalamide and pyridine-2,6-dicarboxamide suggested that the central ring in each case was augmented with pendant methylimidazole groups designed to cotransport H+ and Cl- (Gale et al. 2017).

The more preorganized a pyridine-based receptor was the more efficient was the transporter, a finding replicated with a series of isophthalamides in which one contained hydroxyl groups designed to preorganize the receptor. This latter class of compound, together with the natural product prodigiosin, can transport bicarbonate (as part of a chloride/bicarbonate antiport process) across lipid bilayer membranes. These synthetic carriers include hydrogen-bonding anionophores as well as halogen-binding ionophores (Gale et al. 2017). A derivative of meso-octamethyloctafluoro-calix[4]pyrrole, compound 2, catalyzed HCO3-/Cl-/NO3- antiport. Still another derivative, strapped calix[4]pyrrole 6, bearing triazole groups, could catalyze both anion/anion antiport and cation/anion symport. Mono- and bis-indolylurea derivatives as well as squaramide-based compounds also function as anion mobile carriers that can catalyze both Cl-/NO3- exchange and H+/Cl- antiport.

Gale 2011 also studied the membrane transport properties of calix[4]pyrroles. Although the parent meso-octamethylcalix[4]pyrrole functions solely as a Cs+/Cl- cotransporter, other compounds with increased anion affinities can function through an antiport process. One example is octafluoro-meso-octamethylcalix[4]pyrrole; with its electron-withdrawing substituents, it can operate by chloride/bicarbonate antiport. Moreover, calix[4]pyrroles with additional hydrogen bond donors can catalyze chloride/nitrate antiport. Thus, increasing the affinity of the receptor allows the compound to transport an anion in the absence of a cation. The calix[4]arenes in linear alignment allow rapid anion transmembrane hopping along transmembrane rigid-rod scaffolds (Vargas Jentzsch and Matile 2013). However, Costa et al. 2014 estimated a barrier of ca. 58 kJ/mol for this mobile carrier to cross the membrane.

The transport properties of simple thioureas suggested that these compounds are highly potent chloride/bicarbonate antiport agents that function at low concentrations, although the urea analogues are inactive. The higher hydrophobicities and lower polar surface areas of the thiourea compounds compared to their urea analogues provide clues to the high potency of these compounds. Substitution of bridge carbons for sulphur in calix[4]arene-bis-α-hydroxymethylphosphonic acid transformed mobile carriers into ionic channels accompanied with evoked muscle contraction and impaired neurotransmission, powered by membrane action of resulting thiocalix[4]arene-bis-α-hydroxymethylphosphonic acid (Shatursky et al. 2024).

Ballester and co-workers have studied the influence of the method of insertion of aryl-extended calix[4]pyrroles (Grauwels et al. 2019) (see figure below) on their anion transport properties (Martínez-Crespo et al. 2019). An HPTS assay was used to assess the chloride transport properties of these compounds. EYPC LUVs of 100 nm were loaded with HPTS (1 mM) and the internal and external solutions were buffered with NaCl (100 mM) and HEPES (10 mM) at pH 7.0. A pH gradient was generated by adding a NaOH pulse to the external solution, and the transporter was added as a DMSO solution, and dissipation of the pH gradient was monitored by following the ratiometric change in the fluorescence of HPTS (Davis et al. 2020). At the end of the experiment, the proton channel, gramicidin D, was added to equilibrate the pH on both sides of the membrane. Dose–response studies were conducted, and the data fitted to the Hill equation to give EC50 values for the compounds – showing that compound 19 is the most effective chloride transporter from this group of compounds under the conditions of this assay.

The structures of calix[4]pyrroles 19–21.

The compounds in this family are related to those in the family with TC# 2.B.13.